MNXR113896: reaction in the MetaNetX namespace

Reaction: Paxillinol = Janthitrem C
Not balanced or not checked.

The same reaction in each source database:
- KEGG R10569: beta-Paxitriol <=> Janthitrem C
- ModelSEED rxn40327: beta-Paxitriol = Janthitrem C
